SynGO synapse annotation of Nefh
Organism: Mus musculus
Type: Gene Ontology causal activity model
Rationale: Authors do not address the specific role of alpha-internexin but of neurofilaments, which are heteropolimers made up of NFL, NFM, NFH and alpha-internexin. They investigate the role of neurofilaments by creating a triple knockout mouse by knocking out alpha-internexin, NFH and NFL and address the role of these proteins in synaptic transmission. Tetanic stimulation of Schaffer-collateral pathway in slices induced LTP of fEPSPs in control but not knockout conditions, which suggest a role of these protein in synaptic transmission. Although this is not a direct confirmation of the function of alpha-internexin, the function of this protein is redundant with the function of neurofilaments.. Experimental description: From supplementary information: "Adult male or female mice of the C57BL/6J-rich strain, aged 3 - 12 months were used in all experiments"
Gene products: Nefh

Annotated activities:
1. activity of Nefh [field potential recording, knockout: PMID 25869803]
   part of: postsynaptic modulation of chemical synaptic transmission (occurs in Schaffer collateral - CA1 synapse) [PMID 25869803]